Type: protein
Organism: Homo sapiens

Targets:
- [this protein] up-regulates the activity of SLC12A1 by phosphorylation. PMID 21613606
- [this protein] up-regulates the activity of SLC12A2 by phosphorylation. PMID 21613606
- [this protein] up-regulates the activity of SLC12A3 by phosphorylation. PMID 21613606
- [this protein] up-regulates the activity of WNK1 by phosphorylation at Ser382. PMID 22032326
- [this protein] down-regulates the activity of SLC12A4 by phosphorylation. PMID 21613606
- [this protein] down-regulates the activity of SLC12A5 by phosphorylation. PMID 21613606
- [this protein] down-regulates the activity of SLC12A6 by phosphorylation at Thr991, Thr1048, Ser96. PMID 24043619, PMID 21613606
- [this protein] down-regulates the activity of SLC12A7 by phosphorylation. PMID 21613606

Regulator: WNK3
Identifier: Q9BYP7
Protein name: Serine/threonine-protein kinase WNK3